Pathway: NAD(+) biosynthesis
Organism: Mycobacterium bovis (strain BCG / Pasteur 1173P2)

Class: Cofactor biosynthesis

Sub-pathway: deamido-NAD(+) from nicotinate D-ribonucleotide
Step 1 of 1: Probable nicotinate-nucleotide adenylyltransferase, gene nadD (BCG_2437c), UniProt A1KLB3, EC 2.7.7.18
  nicotinate beta-D-ribonucleotide + ATP + H(+) = deamido-NAD(+) + diphosphate [RHEA:22860]
  Evidence for the pathway: by sequence model

Sub-pathway: quinolinate from iminoaspartate
Step 1 of 1: Quinolinate synthase, gene nadA (BCG_1632), UniProt A1KJ10, EC 2.5.1.72
  iminosuccinate + dihydroxyacetone phosphate => quinolinate + phosphate + 2 H2O + H(+) [RHEA:25888]
  Cofactors: [4Fe-4S] cluster
  Location: Cytoplasm
  Evidence for the pathway: by sequence model
